Organism: Homo sapiens
Source: CollecTRI
Content: signed transcription factor to target gene interactions collected from curated and text-mined resources

Repressed targets (1):
- HIF1A (hypoxia inducible factor 1 subunit alpha): TRRUST; PMID 22286099

Transcription factor: LIMD1 (LIM domain containing 1)
